EC 4.1.1.9: malonyl-CoA decarboxylase (BRENDA) (part 7 of 7)
Reaction: malonyl-CoA = acetyl-CoA + CO2

Purification:
- 50.7 kDa isoform from liver, 1269fold; Rattus norvegicus [Dyck 2000]
- anti-FLAG M2 affinity gel column chromatography; Homo sapiens [Hwang 2015]
- copurification of fatty acid synthetase and malonyl-CoA decarboxylase; Bos taurus [Svoronos 1988]
- glutathione Sepharose 4 Fast Flow column chromatography; Rattus norvegicus [Nam 2006]
- Ni-NTA column chromatography; Saccharopolyspora erythraea [Robbel 2011]
- partial; Rattus norvegicus [Dyck 1998, Saha 2000]
- partial, from liver; Rattus norvegicus [Lee 2004]
- partially; Pseudomonas fluorescens, Mycobacterium tuberculosis [Kim 1979]
- recombinant enzyme; Rhizobium leguminosarum [An 1999]
- recombinant full-length and N-terminal truncated apoenzymes; Homo sapiens [Zhou 2004]
- recombinant maltose-binding protein fusion wild-type and mutant enzymes from Escherichia coli strain BL21(DE3) by amylase affinity chromatography, fusion protein cleavage by tobacco etch virus protease, gel filtration, and anion exchange chromatography; Homo sapiens [Aparicio 2013]
- recombinant MCD; Rattus norvegicus [Lee 2002]
- Talon metal affinity resin chromatography, SP Sepharose column chromatography; Homo sapiens [Lo 2008]

Application:
- medicine (MCD is a potential novel target for cancer treatment); Homo sapiens [Zhou 2009]
- medicine (MCD is involved in regulating cardiac malonyl-CoA levels, inhibition of MCD can limit rates of fatty acid oxidation, leading to a secondary increase in glucose oxidation associated with an improvement in the functional recovery of the heart during ischaemia/reperfusion injury); Mus musculus, Homo sapiens, Rattus norvegicus [Ussher 2008]
- medicine (enzyme deficiency is associated with mild mental retardation, seizures, hypotonia, cardiomyopathie, vomiting, hypoglycemia, metabolic acidosis and malonic aciduria); Homo sapiens [Gao 1999]
- medicine (enzyme deficiency is characterized by malonic aciduria, developmental delay, seizure disorder, and mental retardation); Homo sapiens [Zhou 2004]

Names used:
- hMCD; Homo sapiens [Zhou 2004]
- malonyl CoA decarboxylase; Mus musculus, Homo sapiens, Rattus norvegicus [Ussher 2008, Wu 2014, Ussher 2016, Jagdale 2017]
- Malonyl coenzyme A decarboxylase; Rattus norvegicus, Homo sapiens [Patel 2007, Bouzakri 2008]
- malonyl-CoA decarboxylase/acetyltransferase (bifunctional enzyme); Saccharopolyspora erythraea [Robbel 2011]
- malonyl-coenzyme A decarboxylase; Rhodopseudomonas palustris, Homo sapiens, Agrobacterium vitis, Cupriavidus metallidurans [Froese 2013, Ling 2016]
- MCD; Rhizobium leguminosarum, Homo sapiens, Rattus norvegicus, Mus musculus, Rhodopseudomonas palustris, Agrobacterium vitis, Cupriavidus metallidurans [Jung 2003, Kuhl 2006, Wang 2007, Patel 2007, Wallace 2007, Kim 2006, Cheng 2006a, Cheng 2006b, Nam 2006, Lo 2008, Saggerson 2008, Ussher 2008, Koves 2008, Lopez 2008, Bouzakri 2008, Lane 2008, Pimenta 2008, Li 2008, Yatscoff 2008, Singh 2009, Zhou 2009, Tang 2010, Samokhvalov 2012, Aparicio 2013, Froese 2013]
- MCD; further papers [Hwang 2015, Rodriguez 2014, Wu 2014, Ussher 2016, Jagdale 2017, Ling 2016]
- MCD (bifunctional enzyme); Saccharopolyspora erythraea [Robbel 2011]
- MLYCD; Homo sapiens [Polinati 2015]

Organism:
- male sprague-dawley rats; Rattus norvegicus [Dyck 2000]

Specific activity (µmol/min/mg):
- additional information; Rattus norvegicus [Dyck 2000]

pH Optimum:
- 8 assay at; Rattus norvegicus [Dyck 2000]
- 8.5 assay at; Homo sapiens [Aparicio 2013]

KM (mM):
- 0.22 malonyl-CoA pH 8.5, temperature not specified in the publication, mutant E302G, no H2O2; Homo sapiens [Aparicio 2013]
- 0.35 malonyl-CoA pH 8.5, temperature not specified in the publication, wild-type enzyme, 0.2 M H2O2; Homo sapiens [Aparicio 2013]
- 0.42 malonyl-CoA pH 8.5, temperature not specified in the publication, wild-type enzyme, 0.1 M H2O2; Homo sapiens [Aparicio 2013]
- 0.46 malonyl-CoA pH 8.5, temperature not specified in the publication, wild-type enzyme, 0.05 M H2O2; Homo sapiens [Aparicio 2013]
- 0.56 malonyl-CoA pH 8.5, temperature not specified in the publication, mutant C243S, 0.2 M H2O2; Homo sapiens [Aparicio 2013]
- 0.58 malonyl-CoA pH 8.5, temperature not specified in the publication, mutant C243S, no H2O2; Homo sapiens [Aparicio 2013]
- 0.68 malonyl-CoA pH 8.5, temperature not specified in the publication, mutant C243S, 0.1 M H2O2; Homo sapiens [Aparicio 2013]
- 0.73 malonyl-CoA pH 8.5, temperature not specified in the publication, mutant C206S, no H2O2; Homo sapiens [Aparicio 2013]
- 0.79 malonyl-CoA pH 8.5, temperature not specified in the publication, mutant C206S, 0.2 M H2O2; Homo sapiens [Aparicio 2013]
- 0.8 1 malonyl-CoA pH 8.5, temperature not specified in the publication, mutant C206S/C243S, 0.2 M H2O2; Homo sapiens [Aparicio 2013]
- 0.83 malonyl-CoA pH 8.5, temperature not specified in the publication, wild-type enzyme, no H2O2; Homo sapiens [Aparicio 2013]
- 0.99 malonyl-CoA pH 8.5, temperature not specified in the publication, mutant C206S/C243S, 0.1 M H2O2; Homo sapiens [Aparicio 2013]
- 1.04 malonyl-CoA pH 8.5, temperature not specified in the publication, mutant C206S, 00.1 M H2O2; Homo sapiens [Aparicio 2013]
- 1.16 malonyl-CoA pH 8.5, temperature not specified in the publication, mutant C206S/C243S, no H2O2; Homo sapiens [Aparicio 2013]
- Michaelis-Menten steady-state kinetics, overview; Homo sapiens [Aparicio 2013]

kcat (1/s):
- 109.2 malonyl-CoA pH 8.5, temperature not specified in the publication, wild-type enzyme, 0.2 M H2O2; Homo sapiens [Aparicio 2013]
- 114.2 malonyl-CoA pH 8.5, temperature not specified in the publication, mutant C206S, 0.2 M H2O2; Homo sapiens [Aparicio 2013]
- 117.1 malonyl-CoA pH 8.5, temperature not specified in the publication, mutant C206S, no H2O2; Homo sapiens [Aparicio 2013]
- 128.3 malonyl-CoA pH 8.5, temperature not specified in the publication, wild-type enzyme, 0.05 M H2O2; Homo sapiens [Aparicio 2013]
- 13.3 malonyl-CoA pH 8.5, temperature not specified in the publication, mutant E302G, no H2O2; Homo sapiens [Aparicio 2013]
- 135 malonyl-CoA pH 8.5, temperature not specified in the publication, wild-type enzyme, 0.1 M H2O2; Homo sapiens [Aparicio 2013]
- 137.5 malonyl-CoA pH 8.5, temperature not specified in the publication, mutant C243S, 0.1 M H2O2; Homo sapiens [Aparicio 2013]
- 141.2 malonyl-CoA pH 8.5, temperature not specified in the publication, mutant C206S, 00.1 M H2O2; Homo sapiens [Aparicio 2013]
- 141.2 malonyl-CoA pH 8.5, temperature not specified in the publication, wild-type enzyme, no H2O2; Homo sapiens [Aparicio 2013]
- 162.5 malonyl-CoA pH 8.5, temperature not specified in the publication, mutant C206S/C243S, no H2O2; Homo sapiens [Aparicio 2013]
- 167.1 malonyl-CoA pH 8.5, temperature not specified in the publication, mutant C206S/C243S, 0.2 M H2O2; Homo sapiens [Aparicio 2013]
- 175.4 malonyl-CoA pH 8.5, temperature not specified in the publication, mutant C206S/C243S, 0.1 M H2O2; Homo sapiens [Aparicio 2013]
- 208.3 malonyl-CoA pH 8.5, temperature not specified in the publication, mutant C243S, 0.2 M H2O2; Homo sapiens [Aparicio 2013]
- 94.6 malonyl-CoA pH 8.5, temperature not specified in the publication, mutant C243S, no H2O2; Homo sapiens [Aparicio 2013]

kcat/KM (1/mM/s):
- 0.00006 malonyl-CoA pH 8.5, temperature not specified in the publication, mutant E302G, no H2O2; Homo sapiens [Aparicio 2013]
- 0.00014 malonyl-CoA pH 8.5, temperature not specified in the publication, mutant C206S, 00.1 M H2O2; Homo sapiens [Aparicio 2013]
- 0.00014 malonyl-CoA pH 8.5, temperature not specified in the publication, mutant C206S/C243S, no H2O2; Homo sapiens [Aparicio 2013]
- 0.00015 malonyl-CoA pH 8.5, temperature not specified in the publication, mutant C206S, 0.2 M H2O2; Homo sapiens [Aparicio 2013]
- 0.00016 malonyl-CoA pH 8.5, temperature not specified in the publication, mutant C206S, no H2O2; Homo sapiens [Aparicio 2013]
- 0.00016 malonyl-CoA pH 8.5, temperature not specified in the publication, mutant C243S, no H2O2; Homo sapiens [Aparicio 2013]
- 0.00017 malonyl-CoA pH 8.5, temperature not specified in the publication, wild-type enzyme, no H2O2; Homo sapiens [Aparicio 2013]
- 0.00018 malonyl-CoA pH 8.5, temperature not specified in the publication, mutant C206S/C243S, 0.1 M H2O2; Homo sapiens [Aparicio 2013]
- 0.0002 malonyl-CoA pH 8.5, temperature not specified in the publication, mutant C206S/C243S, 0.2 M H2O2; Homo sapiens [Aparicio 2013]
- 0.0002 malonyl-CoA pH 8.5, temperature not specified in the publication, mutant C243S, 0.1 M H2O2; Homo sapiens [Aparicio 2013]
- 0.00028 malonyl-CoA pH 8.5, temperature not specified in the publication, wild-type enzyme, 0.05 M H2O2; Homo sapiens [Aparicio 2013]
- 0.00031 malonyl-CoA pH 8.5, temperature not specified in the publication, wild-type enzyme, 0.2 M H2O2; Homo sapiens [Aparicio 2013]
- 0.00032 malonyl-CoA pH 8.5, temperature not specified in the publication, wild-type enzyme, 0.1 M H2O2; Homo sapiens [Aparicio 2013]
- 0.00037 malonyl-CoA pH 8.5, temperature not specified in the publication, mutant C243S, 0.2 M H2O2; Homo sapiens [Aparicio 2013]

References:
[Kim 1979] Kim, Y.S.; Kolattukudy, P.E.; Boos, A. Malonyl-CoA decarboxylase from Mycobacterium tuberculosis and Pseudomonas fluorescence (1979), Arch. Biochem. Biophys., 196, 543-551.
[Dyck 1998] Dyck, J.R.B.; Barr, A.J.; Barr, R.L.; Kolattukudy, P.E.; Lopaschuk, G.D. Characterization of cardiac malonyl-CoA decarboxylase and its putative role in regulating fatty acid oxidation (1998), Am. J. Physiol., 275, H2122-H2124.
[Svoronos 1988] Svoronos, S.; Kumar, S. Decarboxylation of malonyl-CoA by lactating bovine mammary fatty acid synthase (1988), Comp. Biochem. Physiol. B, 90, 179-185.
[Jung 2003] Jung, J.S.; Baek, D.J.; Lee, G.Y.; Kim, Y.S.; Oh, B.H. Crystallization and preliminary X-ray crystallographic analysis of malonyl-CoA decarboxylase from Rhizobium leguminosarum bv. trifolii (2003), Acta Crystallogr. Sect. D, 59, 166-167.
[Dyck 2000] Dyck, J.R.B.; Berthiaume, L.G.; Thomas, P.D.; Kantor, P.F.; Barr, A.J.; Barr, R.; Singh, D.; Hopkins, T.A.; Voilley, N.; Prentki, M.; Lopaschuk, G.D. Characterization of rat liver malonyl-CoA decarboxylase and the study of its role in regulating fatty acid metabolism (2000), Biochem. J., 350, 599-608.
[Lee 2004] Lee, G.Y.; Kim, N.H.; Zhao, Z.S.; Cha, B.S.; Kim, Y.S. Peroxisomal-proliferator-activated receptor alpha activates transcription of the rat hepatic malonyl-CoA decarboxylase gene: a key regulation of malonyl-CoA level (2004), Biochem. J., 378, 983-990.
[An 1999] An, J.H.; Lee, G.Y.; Song, J.H.; Lee, D.W.; Kim, Y.S. Properties of malonyl-CoA decarboxylase from Rhizobium trifolii (1999), J. Biochem. Mol. Biol., 32, 414-418.
[Lee 2002] Lee, G.Y.; Bahk, Y.Y.; Kim, Y.S. Rat malonyl-CoA decarboxylase; cloning, expression in E. coli and its biochemical characterization (2002), J. Biochem. Mol. Biol., 35, 213-219.
[Saha 2000] Saha, A.K.; Schwarsin, A.J.; Roduit, R.; Masse, F.; Kaushik, V.; Tornheim, K.; Prentki, M.; Ruderman, N.B. Activation of malonyl-CoA decarboxylase in rat skeletal muscle by contraction and the AMP-activated protein kinase activator 5-aminoimidazole-4-carboxamide-1-beta-D-ribofuranoside (2000), J. Biol. Chem., 275, 24279-24283.
[Gao 1999] Gao, J.; Waber, L.; Bennett, M.J.; Gibson, K.M.; Cohen, J.C. Cloning and mutational analysis of human malonyl-coenzyme A decarboxylase (1999), J. Lipid Res., 40, 178-182.
[Zhou 2004] Zhou, D.; Yuen, P.; Chu, D.; Thon, V.; McConnell, S.; Brown, S.; Tsang, A.; Pena, M.; Russell, A.; Cheng, J.F.; Nadzan, A.M.; Barbosa, M.S.; Dyck, J.R.B.; Lopaschuk, G.D.; Yang, G. Expression, purification, and characterization of human malonyl-CoA decarboxylase (2004), Protein Expr. Purif., 34, 261-269.
[Kuhl 2006] Kuhl, J.E.; Ruderman, N.B.; Musi, N.; Goodyear, L.J.; Patti, M.E.; Crunkhorn, S.; Dronamraju, D.; Thorell, A.; Nygren, J.; Ljungkvist, O.; Degerblad, M.; Stahle, A.; Brismar, T.B.; Andersen, K.L.; Saha, A.K.; Efendic, S.; Bavenholm, P.N. Exercise training decreases the concentration of malonyl-CoA and increases the expression and activity of malonyl-CoA decarboxylase in human muscle (2006), Am. J. Physiol. Endocrinol. Metab., 290, E1296-E1303.
[Wang 2007] Wang, X.; Stanley, W.C.; Brunengraber, H.; Kasumov, T. Assay of the activity of malonyl-coenzyme A decarboxylase by gas chromatography-mass spectrometry (2007), Anal. Biochem., 363, 169-174.
[Patel 2007] Patel, M.R.; Talele, T.T. 3D-QSAR studies on malonyl coenzyme A decarboxylase inhibitors (2007), Bioorg. Med. Chem., 15, 4470-4481.
[Wallace 2007] Wallace, D.M.; Haramura, M.; Cheng, J.F.; Arrhenius, T.; Nadzan, A.M. Novel trifluoroacetophenone derivatives as malonyl-CoA decarboxylase inhibitors (2007), Bioorg. Med. Chem. Lett., 17, 1127-1130.
[Kim 2006] Kim, H.J.; Zhao, Z.S.; Lee, Y.J.; Shim, W.S.; Kim, S.K.; Ahn, C.W.; Park, C.W.; Lee, H.C.; Cha, B.S. Tissue-specific regulation of malonyl-CoA decarboxylase activity in OLETF rats (2006), Diabetes Obes. Metab., 8, 175-183.
[Cheng 2006a] Cheng, J.F.; Chen, M.; Wallace, D.; Tith, S.; Haramura, M.; Liu, B.; Mak, C.C.; Arrhenius, T.; Reily, S.; Brown, S.; Thorn, V.; Harmon, C.; Barr, R.; Dyck, J.R.; Lopaschuk, G.D.; Nadzan, A.M. Synthesis and structure-activity relationship of small-molecule malonyl coenzyme A decarboxylase inhibitors (2006), J. Med. Chem., 49, 1517-1525.
[Cheng 2006b] Cheng, J.F.; Huang, Y.; Penuliar, R.; Nishimoto, M.; Liu, L.; Arrhenius, T.; Yang, G.; Oleary, E.; Barbosa, M.; Barr, R.; Dyck, J.R.; Lopaschuk, G.D.; Nadzan, A.M. Discovery of potent and orally available malonyl-CoA decarboxylase inhibitors as cardioprotective agents (2006), J. Med. Chem., 49, 4055-4058.
[Nam 2006] Nam, H.W.; Lee, G.Y.; Kim, Y.S. Mass spectrometric identification of K210 essential for rat malonyl-CoA decarboxylase catalysis (2006), J. Proteome Res., 5, 1398-1406.
[Lo 2008] Lo, M.C.; Wang, M.; Kim, K.W.; Busby, J.; Yamane, H.; Zondlo, J.; Yuan, C.; Young, S.W.; Xiao, S.H. A highly sensitive high-throughput luminescence assay for malonyl-CoA decarboxylase (2008), Anal. Biochem., 376, 122-130.
[Saggerson 2008] Saggerson, D. Malonyl-CoA, a key signaling molecule in mammalian cells (2008), Annu. Rev. Nutr., 28, 253-272.
[Ussher 2008] Ussher, J.R.; Lopaschuk, G.D. The malonyl CoA axis as a potential target for treating ischaemic heart disease (2008), Cardiovasc. Res., 79, 259-268.
[Koves 2008] Koves, T.R.; Ussher, J.R.; Noland, R.C.; Slentz, D.; Mosedale, M.; Ilkayeva, O.; Bain, J.; Stevens, R.; Dyck, J.R.; Newgard, C.B.; Lopaschuk, G.D.; Muoio, D.M. Mitochondrial overload and incomplete fatty acid oxidation contribute to skeletal muscle insulin resistance (2008), Cell Metab., 7, 45-56.
[Lopez 2008] Lopez, M.; Vidal-Puig, A. Brain lipogenesis and regulation of energy metabolism (2008), Curr. Opin. Clin. Nutr. Metab. Care, 11, 483-490.
[Bouzakri 2008] Bouzakri, K.; Austin, R.; Rune, A.; Lassman, M.E.; Garcia-Roves, P.M.; Berger, J.P.; Krook, A.; Chibalin, A.V.; Zhang, B.B.; Zierath, J.R. Malonyl coenzyme A decarboxylase regulates lipid and glucose metabolism in human skeletal muscle (2008), Diabetes, 57, 1508-1516.
[Lane 2008] Lane, M.D.; Wolfgang, M.; Cha, S.; Dai, Y. Regulation of food intake and energy expenditure by hypothalamic malonyl-CoA (2008), Int. J. Obes., 32, S49-S54.
[Pimenta 2008] Pimenta, A.S.; Gaidhu, M.P.; Habib, S.; So, M.; Fediuc, S.; Mirpourian, M.; Musheev, M.; Curi, R.; Ceddia, R.B. Prolonged exposure to palmitate impairs fatty acid oxidation despite activation of AMP-activated protein kinase in skeletal muscle cells (2008), J. Cell. Physiol., 217, 478-485.
[Li 2008] Li, J.; Lei, B.; Liu, H.; Li, S.; Yao, X.; Liu, M.; Gramatica, P. QSAR study of malonyl-CoA decarboxylase inhibitors using GA-MLR and a new strategy of consensus modeling (2008), J. Comput. Chem., 29, 2636-2647.
[Yatscoff 2008] Yatscoff, M.A.; Jaswal, J.S.; Grant, M.R.; Greenwood, R.; Lukat, T.; Beker, D.L.; Rebeyka, I.M.; Lopaschuk, G.D. Myocardial hypertrophy and the maturation of fatty acid oxidation in the newborn human heart (2008), Pediatr. Res., 64, 643-647.
[Singh 2009] Singh, P.; Kumar, R.; Sharma, B.; Prabhakar, Y. Topological descriptors in modeling malonyl coenzyme A decarboxylase inhibitory activity: N-alkyl-N-(1,1,1,3,3,3-hexafluoro-2-hydroxypropylphenyl) amide derivatives (2009), J. Enzyme Inhib. Med. Chem., 24, 77-85.
[Zhou 2009] Zhou, W.; Tu, Y.; Simpson, P.J.; Kuhajda, F.P. Malonyl-CoA decarboxylase inhibition is selectively cytotoxic to human breast cancer cells (2009), Oncogene, 28, 2979-2987.
[Robbel 2011] Robbel, L.; Helmetag, V.; Knappe, T.A.; Marahiel, M.A. Consecutive enzymatic modification of ornithine generates the hydroxamate moieties of the siderophore erythrochelin (2011), Biochemistry, 50, 6073-6080.
[Tang 2010] Tang, H.; Yan, Y.; Feng, Z.; de Jesus, R.K.; Yang, L.; Levorse, D.A.; Owens, K.A.; Akiyama, T.E.; Bergeron, R.; Castriota, G.A.; Doebber, T.W.; Ellsworth, K.P.; Lassman, M.E.; Li, C.; Wu, M.S.; Zhang, B.B.; Chapman, K.T.; Mills, S.G.; Berger, J.P.; Pasternak, A. Design and synthesis of a new class of malonyl-CoA decarboxylase inhibitors with anti-obesity and anti-diabetic activities (2010), Bioorg. Med. Chem. Lett., 20, 6088-6092.
[Samokhvalov 2012] Samokhvalov, V.; Ussher, J.R.; Fillmore, N.; Armstrong, I.K.; Keung, W.; Moroz, D.; Lopaschuk, D.G.; Seubert, J.; Lopaschuk, G.D. Inhibition of malonyl-CoA decarboxylase reduces the inflammatory response associated with insulin resistance (2012), Am. J. Physiol. Endocrinol. Metab., 303, E1459-E1468.
[Polinati 2015] Polinati, P.P.; Valanne, L.; Tyni, T. Malonyl-CoA decarboxylase deficiency: long-term follow-up of a patient new clinical features and novel mutations (2015), Brain Dev., 37, 107-113.
[Aparicio 2013] Aparicio, D.; Perez-Luque, R.; Carpena, X.; Diaz, M.; Ferrer, J.C.; Loewen, P.C.; Fita, I. Structural asymmetry and disulfide bridges among subunits modulate the activity of human malonyl-CoA decarboxylase (2013), J. Biol. Chem., 288, 11907-11919.
[Froese 2013] Froese, D.S.; Forouhar, F.; Tran, T.H.; Vollmar, M.; Kim, Y.S.; Lew, S.; Neely, H.; Seetharaman, J.; Shen, Y.; Xiao, R.; Acton, T.B.; Everett, J.K.; Cannone, G.; Puranik, S.; Savitsky, P.; Krojer, T.; Pilka, E.S.; Kiyani, W.; Lee, W.H.; Marsden, B.D.; von Delft, F.; Allerston, C.K.; Spagnolo, L.; Gileadi, O.; , M. Crystal structures of malonyl-coenzyme A decarboxylase provide insights into its catalytic mechanism and disease-causing mutations (2013), Structure, 21, 1182-1192.
[Hwang 2015] Hwang, I.W.; Makishima, Y.; Suzuki, T.; Kato, T.; Park, S.; Terzic, A.; Chung, S.K.; Park, E.Y. Phosphorylation of Ser-204 and Tyr-405 in human malonyl-CoA decarboxylase expressed in silkworm Bombyx mori regulates catalytic decarboxylase activity (2015), Appl. Microbiol. Biotechnol., 99, 8977-8986 .
[Rodriguez 2014] Rodriguez, S.; Ellis, J.M.; Wolfgang, M.J. Chemical-genetic induction of malonyl-CoA decarboxylase in skeletal muscle (2014), BMC Biochem., 15, 20 .
[Wu 2014] Wu, H.; Zhu, Q.; Cai, M.; Tong, X.; Liu, D.; Huang, J.; Yang, G.; Jiang, Y. Effect of inhibiting malonyl-CoA decarboxylase on cardiac remodeling after myocardial infarction in rats (2014), Cardiology, 127, 236-244 .
[Ussher 2016] Ussher, J.R.; Fillmore, N.; Keung, W.; Zhang, L.; Mori, J.; Sidhu, V.K.; Fukushima, A.; Gopal, K.; Lopaschuk, D.G.; Wagg, C.S.; Jaswal, J.S.; Dyck, J.R.; Lopaschuk, G.D. Genetic and pharmacological inhibition of malonyl CoA decarboxylase does not exacerbate age-related insulin resistance in mice (2016), Diabetes, 65, 1883-1891 .
[Jagdale 2017] Jagdale, D.; Ramaa, C. Design, synthesis and in vitro evaluation of some small molecules malonyl CoA decarboxylase inhibitors containing pyrazoline scaffold and study of their binding interactions with malonyl CoA decarboxylase via preliminary docking simulation (2017), Med. Chem. Res., 26, 2127-2140 .
[Ling 2016] Ling, B.; Liu, Y.; Li, X.; Wang, Z.; Bi, S. Identification of the active site of human mitochondrial malonyl-coenzyme A decarboxylase A combined computational study (2016), Proteins, 84, 792-802 .